Pathway figure: OPN in the regulation of various signaling pathways
Paper: Osteopontin: A Key Multifaceted Regulator in Tumor Progression and Immunomodulation. Venketesh K. Panda, et al. Biomedicines. 2024 Jul;12(7). PMC11274826, F3
Text mining of the figure suggests these Homo sapiens genes: EGFR, HIF1A, ZEB1, ZEB2, STAT3, MTOR, BRAF, ATF4, MIR429, CTNNB1, CDH1

Caption: Role of OPN in the regulation of various signaling pathways. OPN through its interaction with αvβ3, α4β1, α3β2 and α9β1 integrins and the CD44 receptor transduces multiple signaling pathways and their crosstalks such as FAK/MEK/ERK, PLCγ/PKC/PI3K/Akt/mTOR, NIK/IκBα/NFκB, JAK/STAT3, PI3K/Akt/β-catenin, NFκB/HIF1α/BMI1, c-Src/EGFR/MEK/ERK and MAPK pathways. These signaling cascades induce the activation of various tumor-promoting genes such as VEGF, MMPs and COX-2, thereby inducing tumor growth at the primary sites, angiogenesis, metastases at the distance sites, ECM remodeling, immune suppression, stemness, immune evasion, chemoresistance, migration and survival
